Organism: Pseudomonas aeruginosa PAO1
Source: PAMDB

Proteins
2-dehydropantoate 2-reductase (panE, PA4397); 3-methyl-2-oxobutanoate hydroxymethyltransferase (panB, PA4729); Acetolactate synthase isozyme 3 large subunit (ilvI, PA4696); Acetolactate synthase isozyme 3 small subunit (ilvH, PA4695); Aspartate 1-decarboxylase (panD, PA4731); Branched-chain-amino-acid aminotransferase (ilvE, PA5013); Coenzyme A biosynthesis bifunctional protein coaBC (coaBC, PA5320); Dephospho-CoA kinase (coaE, PA4529); Dihydroxy-acid dehydratase (ilvD, PA0353); Ketol-acid reductoisomerase (ilvC, PA4694); Pantothenate synthetase (panC, PA4730); Phosphopantetheine adenylyltransferase (coaD, PA0363)

Metabolites
(R)-2,3-Dihydroxy-isovalerate; (R)-Pantoate; (S)-2-Acetolactate; 2,3-Dihydroxyisovaleric acid; 2-Acetolactate; 2-Dehydropantoate; 4'-phosphopantetheine; 4-Phosphopantothenoylcysteine; 5,10-Methylene-THF; ADP; Adenine; Adenosine 3',5'-diphosphate; Adenosine monophosphate; Adenosine triphosphate; Carbon dioxide; Coenzyme A; Cytidine monophosphate; Cytidine triphosphate; D-4'-Phosphopantothenate; Dephospho-CoA; Hydrogen ion; Ketoleucine; L-Aspartic acid; L-Cysteine; L-Glutamate; L-Leucine; L-Valine; NAD; NADH; NADP; NADPH; Pantetheine 4'-phosphate; Pantothenic acid; Pyrophosphate; Pyruvic acid; Tetrahydrofolic acid; Thymine; Uracil; Water; a-Ketoisovaleric acid; alpha-Ketoglutarate; alpha-Ketoisovaleric acid; beta-Alanine; pantotheine 4'-phosphate

Reactions of these enzymes among the pathway's metabolites
1. a-Ketoisovaleric acid + 5,10-Methylene-THF + Water => Tetrahydrofolic acid + 2-dehydropantoate + 2-Dehydropantoate; enzyme: 3-methyl-2-oxobutanoate hydroxymethyltransferase (panB)
2. Pantetheine 4'-phosphate + Adenosine triphosphate + pantotheine 4'-phosphate => Dephospho-CoA + Pyrophosphate; enzyme: Dephospho-CoA kinase (coaE)

Pathway: Pantothenate and CoA biosynthesis (PW000828, pae00770)